ISD11 (SGD:S000007237)
GO-CAM causal activity model. Organism: Saccharomyces cerevisiae S288C.

Annotated activities:
- ISD11 acts in iron-sulfur cluster assembly [PMID 16341090]
Other statements:
- ISD11 (contributes to cysteine desulfurase activity (input NFS1)) [PMID 24045011]
- ISD11 (located in mitochondrial matrix) [PMID 16341089]
- ISD11 (located in mitochondrion) [PMID 24769239]
- ISD11 (part of L-cysteine desulfurase complex) [PMID 24045011]